# SMC5-SMC6 SUMO ligase complex, cerv variant
Organism: Drosophila melanogaster
Complex Portal accession: CPX-2655
Also called: Smc5/Smc6/MAGE complex

SUMO ligase complex with a role in homologous recombination (HR) and replication. Required for chromosome segregation at repetitive sequences. Localizes to repetitive elements such as the rDNA and telomeres where is is thought to promote and resolve HR-dependent intermediates using ATP-hydrolysis to symmetrically reel DNA into loops. Also required for telomere maintenance during replication and telomere elongation and for SUMOylating components of the replisome, such as MCM2 (P49735) and the POLE2 (Q9VRQ7) subunit of the DNA polymerase epsilon complex (CPX-2422), which is important for replication fork progression in the presence of DNA-damaging agents.

Gene Ontology: Smc5-Smc6 complex (GO:0030915); SUMO transferase activity (GO:0019789); double-strand break repair via homologous recombination (GO:0000724); chromatin looping (GO:0140588)

Components:
- SMC5 (UniProt Q8IPT2)
- MAGE (UniProt Q9I7L4)
- SMC6 (UniProt Q9VCB8)
- Nse4 (UniProt Q9VKV4)
- Nse1 (Non-structural maintenance of chromosomes element 1 homolog, UniProt Q9VMA0)
- cerv (UniProt Q9VXT3)

EC: 2.3.2.27
Evidence: biological system reconstruction evidence based on inference from background scientific knowledge used in manual assertion (ECO:0005547)
References: PMID 27673416, PMID 22855829, PMID 23555814